Compound: Famoxadone
KEGG compound C18591

## Properties
  Formula: C22H18N2O4
  Exact mass: 374.1267
  Mol weight: 374.3893

## Classification
  Pesticides > Pesticides > Fungicides > Dicarboximide fungicides

## Cross-references
  CAS: 131807-57-3
  PubChem: 124489265
  ChEBI: 59340
